Lanosterol
Homo sapiens, Comparative Toxicogenomics Database, MeSH D007810

Lanosterol results in increased stability of protein:
- MARCHF6 (PMID 30545937)

Interactions in context:
- CYP27A1 protein results in increased metabolism of Lanosterol (PMID 14622972)
- CYP51A1 gene inhibits the reaction [Fluconazole results in decreased metabolism of and results in increased abundance of Lanosterol] (PMID 18694951)
- CYP51A1 gene inhibits the reaction [Itraconazole results in decreased metabolism of and results in increased abundance of Lanosterol] (PMID 18694951)
- CYP51A1 gene inhibits the reaction [Ketoconazole results in decreased metabolism of and results in increased abundance of Lanosterol] (PMID 18694951)
- CYP51A1 gene inhibits the reaction [Voriconazole results in decreased metabolism of and results in increased abundance of Lanosterol] (PMID 18694951)

Effects on cell and tissue processes:
- [geraniol affects acetate metabolic process] which results in decreased chemical synthesis of Lanosterol, in Hep G2 Cells (PMID 23668785)
- [[geraniol affects acetate metabolic process] which results in increased negative regulation of cholesterol biosynthetic process] which results in increased abundance of Lanosterol, in Hep G2 Cells (PMID 16462894)
- geraniol inhibits the reaction [[Simvastatin affects regulation of lipid biosynthetic process] which results in decreased chemical synthesis of Lanosterol], in Hep G2 Cells (PMID 21735455)
- [Simvastatin affects regulation of lipid biosynthetic process] which results in decreased chemical synthesis of Lanosterol, in Hep G2 Cells (PMID 21735455)
